Mutation-inactivated KISS1R to KISS1-KISS1R-PLCB-PKC signaling pathway
KEGG network element N00871, Homo sapiens
Type: Variant

Definition:
KISS1 -> KISS1R* // (GNAQ,GNA11) -> PLCB -> (Ca2+,DAG) -> PKC

Steps:
Step 1: KISS1 activates KISS1R*.
Step 2: KISS1R* has lost its interaction with (GNAQ,GNA11).
Step 3: (GNAQ,GNA11) activates PLCB (PLCB1, PLCB2, PLCB3, PLCB4).
Step 4: PLCB leads to (Ca2+,DAG) (Calcium cation, Diacylglycerol).
Step 5: (Ca2+,DAG) activates PKC (PRKCA, PRKCB, PRKCG).

Variants:
* 84634v1 (KISS1R*)  KISS1R inactivaing mutation

Metabolites:
* Calcium cation (C00076)
* Diacylglycerol (C00165)

Genes:
* KISS1; KiSS-1 metastasis suppressor (GeneID 3814)
* KISS1R; KISS1 receptor (GeneID 84634)
* GNAQ; G protein subunit alpha q (GeneID 2776)
* GNA11; G protein subunit alpha 11 (GeneID 2767)
* PLCB1; phospholipase C beta 1 (GeneID 23236)
* PLCB2; phospholipase C beta 2 (GeneID 5330)
* PLCB3; phospholipase C beta 3 (GeneID 5331)
* PLCB4; phospholipase C beta 4 (GeneID 5332)
* PRKCA; protein kinase C alpha (GeneID 5578)
* PRKCB; protein kinase C beta (GeneID 5579)
* PRKCG; protein kinase C gamma (GeneID 5582)

Network maps:
* KISS1-GnRH-LH/FSH-E2 signaling (nt06323)
* Hypogonadotropic hypogonadism (nt06361)

Diseases:
* Hypogonadotropic hypogonadism (H00255)

References:
* Nimri R et al. A novel loss-of-function mutation in GPR54/KISS1R leads to hypogonadotropic hypogonadism in a highly consanguineous family. J Clin Endocrinol Metab 96:E536-45 (2011) doi:10.1210/jc.2010-1676
* Silveira LG et al. Impact of mutations in kisspeptin and neurokinin B signaling pathways on human reproduction. Brain Res 1364:72-80 (2010) doi:10.1016/j.brainres.2010.08.087
* Oakley AE et al. Kisspeptin signaling in the brain. Endocr Rev 30:713-43 (2009) doi:10.1210/er.2009-0005
* Teles MG et al. Human diseases associated with GPR54 mutations. Prog Mol Biol Transl Sci 88:33-56 (2009) doi:10.1016/S1877-1173(09)88002-2
